Text mining of the figure suggests these Homo sapiens genes: SPATA2, PLK4, PINK1, NLRP3, GPX4, NEK7, EIF2AK2, DDX3X, PLCG1, DPP8, DPP9, CARD8, NLRP1, CGAS, ELANE, IRF7, IL1B
Text mining of the figure suggests these Mus musculus genes: Spata2, Plk4, Pink1, Nlrp3, Gpx4, Nek7, Eif2ak2, Ddx3x, Plcg1, Dpp8, Dpp9, Cgas, Elane, Irf7

Caption: Novel regulation of NLRP3 and gasdermin D. There are many signaling pathways influencing the functions of the NLRP3 inflammasome and gasdermin D to regulate the occurrence of pyroptosis. For example, the PINK1-PARK2 pathway induces the release of dopamine to function on PYD to induce NLRP3 inflammasome activation. In addition, PKM2 selectively activates EIF2AK2 phosphorylation to trigger the NLRP3 inflammasome in macrophages. The kinase NEK7 can combine with NLRP3 to control the activation of the NLRP3 inflammasome, which is suppressed by phosphorylation of PLK4 and is formed by deubiquitinating the Spata2-CYLD complex. DDX3X is coupled with the NACHT domain of full-length NLRP3. The CARD8 inflammasome senses the activities of HIV-1 protease and DPP8/9 inhibitor to regulate NLRP3-caspase-1-dependent pyroptosis. VbP disrupts the interaction of NLRP1 and DPP9 to accelerate the degradation of N-terminal fragments. The cGAS-STING pathway promotes the NF-κB function on caspase-1 to induce pyroptosis, which is suppressed by melatonin. Furthermore, the mTORC1-Ragulator-Rag pathway promotes ROS production to regulate the oligomerization of GSDMD and pore formation. The ESCRT system repairs membrane pores to alleviate pyroptosis and inhibit the production of IL-1β, which is otherwise upregulated by calcium efflux. GPX4 blocks lipid peroxidation to suppress GSDMD activity and inhibits caspase-1/11 to prevent the production of GSDMD-NT. ELANE-mediated GSDMD cleavage produces an active GSDMD-eNT that causes pyroptosis. Finally, IRF7 can physically interact with GSDMD-NT to cause pyroptosis
Paper: Role of pyroptosis in inflammation and cancer. Xiang Wei, et al. Cell Mol Immunol. 2022 Aug 15 ;19(9):971-992. PMC9376585, F2
Pathway figure: Pyroptosis in inflammation and cancer
